Coal Ash
Dichogaster, Comparative Toxicogenomics Database, MeSH D060729

Coal Ash results in decreased activity of protein:
- GSR (PMID 22410726)
